Organism: Saccharomyces cerevisiae S288C
EC: 3.1.3.48
General function: regulation of pheromone-dependent signal transduction involved in conjugation with cellular fusion
Specific function: Mediates dephosphorylation of MAPK substrates such as SLT2, acquiring enhanced catalytic activity under oxidative conditions.

Pathways
Stress-activated signalling pathways: cell wall stress test 1 (PW007861)

Gene Ontology
Function: nucleus; cytoplasm; MAPK cascade involved in cell wall organization or biogenesis; adaptation of signaling pathway by response to pheromone involved in conjugation with cellular fusion; inactivation of MAPK activity involved in cell wall organization or biogenesis; MAP kinase tyrosine/serine/threonine phosphatase activity; MAP kinase tyrosine phosphatase activity; regulation of pheromone-dependent signal transduction involved in conjugation with cellular fusion

Protein: Dual-specificity protein phosphatase SDP1 (SDP1, YIL113W, UniProt P40479); also called Stress-inducible MAPK phosphatase